qrfp (ZFIN:ZDB-GENE-060503-202)
GO-CAM causal activity model. Organism: Danio rerio.

Annotated activities:
- qrfp acts causally upstream of or within locomotory behavior [PMID 26865608]
- qrfp acts causally upstream of or within sleep [PMID 26865608]